Ortholog: adenine-specific DNA-methyltransferase
KEGG ortholog K07317
EC: 2.1.1.72

Functional classification
  KEGG Orthology (KO) > Brite Hierarchies > Protein families: signaling and cellular processes > Prokaryotic defense system
  Enzymes > 2. Transferases > 2.1  Transferring one-carbon groups > 2.1.1  Methyltransferases > 2.1.1.72  site-specific DNA-methyltransferase (adenine-specific)
  Prokaryotic defense system > Restriction and modification system (R-M system) > Type II R-M system > DNA methyltransferases

Cross-references
  COG: COG0827
  GO: 0009007

References
  Donahue JP and Peek RM. Restriction and Modification Systems Helicobacter pylori: Physiology and Genetics (2001)
